Nuclear receptor subfamily 1 group D
Organism: Homo sapiens
Source: HGNC, mainclass

Members (2):
1. NR1D1, NR1D2